Ligand: monlunabant
Type: synthetic organic

Targets:
1. CB1 receptor [CNR1] (agonist, inverse agonist; pIC50 10.7; human; PMID 34151207)
2. CB1 receptor [CNR1] (agonist, inverse agonist; pKi 9.5; human; PMID 34151207)
3. CB1 receptor [CNR1] (agonist, inverse agonist; pIC50 8.2; human; PMID 34151207)